fenarimol
Gallus gallus, Comparative Toxicogenomics Database, MeSH C033789

Interactions in context:
- fenarimol inhibits the reaction [[6-fluorotestosterone co-treated with Norgestrel] binds to and results in increased activity of AR protein] (PMID 33049310)
- fenarimol binds to and results in increased activity of ESR1 protein (PMID 33049310)
